glutamate-1-semialdehyde 2,1-aminomutase (EC 5.4.3.8): catalytic mechanism

Tetrapyrroles are large macrocyclic compounds derived from a common biosynthetic pathway. The end-product, uroporphyrinogen III, is used to synthesise a number of important molecules, including vitamin B12, haem, sirohaem, chlorophyll, coenzyme F430 and phytochromobilin. This entry represents glutamate-1-semialdehyde (GSA) aminotransferase (EC:5.4.3.8), which catalyses a transamination reaction to produce 5-aminoaevulinic acid during the first stage of tetrapyrrole biosynthesis by the C5 pathway. It is a class III aminotransferase.
Reference protein: Glutamate-1-semialdehyde 2,1-aminomutase, hemL (P24630) of Synechococcus sp. (strain ATCC 27144 / PCC 6301 / SAUG 1402/1) (Anacystis nidulans)
Reaction: (S)-4-amino-5-oxopentanoic acid zwitterion (CHEBI:57501) => 5-ammoniolevulinate (CHEBI:356416)

Catalytic residues:
- Lys273 (Lys273 in PDB 2gsa chain A, CATH 3.40.640.10): covalently attached, electron pair acceptor, electron pair donor, hydrogen bond acceptor, hydrogen bond donor, nucleofuge, nucleophile, proton acceptor, proton donor
- Asp245 (Asp245 in PDB 2gsa chain A, CATH 3.40.640.10): electrostatic stabiliser, hydrogen bond acceptor
- Tyr150 (Tyr150 in PDB 2gsa chain A, CATH 3.40.640.10): steric role

Mechanism proposal 1 (rating 3 of 3): This is a pyridoxal-phosphate (PLP) dependent enzyme. It is possible that the same group of the enzyme is responsible for all the general acid and base steps of the mechanism. By analogy to aspartate aminotransferase this group is assumed to be the Lys273A [PMID:8519748,PMID:1730703].
Step 1. The amine of the PMP cofactor attacks the carbonyl carbon of the (S)-4-amino-5-oxopentanoate substrate in a nucleophilic addition. This results in a the oxyanion formed deprotonating the newly attached amine.
Step 2. The secondary amine that results from the initial attack initiates an elimination of water, resulting in the substrate being covalently bound as a Schiff base.
Step 3. The amine of Lys273 deprotonates the C1 of the PMP, which acts as an electron sink and undergoes a double bond rearrangement.
Step 4. The PMP initiates a deprotonation of the Lys273 through its conjugated pi-bond system, resulting in the protonation at the covalently bound carbon of the intermediate.
Step 5. The amine of Lys273 attacks the PMP in a nucleophilic addition reaction, the secondary amine of the attached intermediate reprotonates from the bound Lys229
Step 6. The secondary amine that results from the initial attack initiates an elimination of the covalently bound PMP, and the free diamino intermediate.
Step 7. The original amine of the intermediate attacks the covalently bound PMP cofactor in a nucleophilic addition and the bound Lys273 deprotonates the newly attached amine.
Step 8. The secondary amine that results from the attack initiates an elimination of the covalently bound lysine, resulting in free PMP and lysine in a neutral state.
Step 9. Lys273 deprotonates the carbon next to the covalently attached nitrogen, which initiates a double bond rearrangement through the conjugated pi-bond system of PMP.
Step 10. The PMP initiates a deprotonation of the Lys273 through its conjugated pi-bond system, resulting in the protonation at the C1 of the PMP cofactor.
Step 11. Water attacks the imine in a nucleophilic addition reaction, which deprotonates the attacking water.
Step 12. Lys273 deprotonates the hydroxyl group, initiating an elimination of the PMP cofactor and 5-aminolevulinate product.
Chemical components: bimolecular nucleophilic addition, enzyme-substrate complex formation, intermediate terminated, native state of cofactor regenerated, bimolecular elimination, overall product formed, native state of enzyme regenerated, enzyme-substrate complex cleavage, unimolecular elimination by the conjugate base, intermediate collapse, dehydration, cofactor used, overall reactant used, schiff base formed, intermediate formation, proton transfer
References: Glutamate 1-semialdehyde aminotransferase: anomalous enantiomeric reaction and enzyme mechanism (PMID:1445864); Crystal structure of glutamate-1-semialdehyde aminomutase: An 2-dimeric vitamin B6-dependent enzyme with asymmetry in structure and active site reactivity (PMID:9144156); Characterization of the different spectral forms of glutamate 1-semialdehyde aminotransferase by mass spectrometry (PMID:8519748); Mechanism of glutamate semialdehyde aminotransferase. Roles of diamino- and dioxo-intermediates in the synthesis of aminolevulinate. (PMID:1730703); Crystal structure of a glutamate-1-semialdehyde-aminomutase from Pseudomonas aeruginosa PAO1. (PMID:29684343)
